Pathway figure: CHK1-mediated regulation of the G2/M cell cycle checkpoint and HR repair pathway
Paper: Checkpoint kinase-1 inhibition and etoposide exhibit a strong synergistic anticancer effect on chronic myeloid leukemia cell line K562 by impairing homologous recombination DNA damage repair. Zhuoyi Fan, et al. Oncol Rep. 2020 Nov;44(5):2152-2164. PMC7551253, Figure 8
Text mining of the figure suggests these Homo sapiens genes: MRE11, CHEK1, XRCC6, NLRP2, RAD50, XRCC5, BRCA1, BARD1, CDK1, RAD51, LIG4

Caption: Schematic model of the CHK1-mediated regulation of the G2/M cell cycle checkpoint and HR repair pathway. BRCA1, breast cancer gene susceptibility 1; BARD1, BRCA1-associated ring domain protein 1; CDC25c, cell division cyclin 25 homolog C; CDK1, cyclin dependent kinase 1; CHK1, checkpoint kinase 1; Lig4, ligase 4.
